ModelSEED biochemistry: compounds

4',5,7-trihydroxy-3',8-dimethoxyflavonol (cpd34799): formula C17H13O8, charge -1, mass 345.285; SMILES COc1cc(-c2oc3c(OC)c(O)cc(O)c3c(=O)c2[O-])ccc1O; InChIKey IBXCKSUZOFKGSB-UHFFFAOYSA-M; synonyms gossypetin 3',8-dimethyl ether; limocitrin; MetaCyc CPD-16777; reaction: S-Adenosyl-L-methionine + 3,3',4',5,7-Pentahydroxy-8-methoxyflavone <=> S-Adenosyl-homocysteine + H+ + 4',5,7-trihydroxy-3',8-dimethoxyflavonol (rxn45819)
scalarane-17alpha-19-diol (cpd34801): formula C25H44O2, charge 0, mass 376.621; SMILES CC1(C)CCC[C@@]2(C)C1CC[C@]1(C)C2CC[C@]2(C)[C@@H](CO)[C@](C)(O)CC[C@H]21; InChIKey VZNYYJUVKNBHLF-NTHWTESCSA-N; MetaCyc CPD-16979; ChEBI 167126; reaction: H2O + all-E-geranylfarnesol => scalarane-17alpha-19-diol (rxn42779)
17-methyloctadecanoate (cpd34802): formula C19H37O2, charge -1, mass 297.5; SMILES CC(C)CCCCCCCCCCCCCCCC(=O)[O-]; InChIKey YETXGSGCWODRAA-UHFFFAOYSA-M; synonyms 17-methylstearate; isononadecanoate; MetaCyc CPD-20397
ipsenone (cpd34803): formula C10H16O, charge 0, mass 152.236; SMILES C=CC(C)=CC(=O)CC(C)C; InChIKey RJXKHBTYHGBOKV-UHFFFAOYSA-N; MetaCyc CPD-15928
actinomycin C3 (cpd34805): formula C64H90N12O16, charge 0, mass 1283.486; SMILES CCC(C)[C@H]1C(=O)O[C@H](C)[C@H](NC(=O)c2c3nc4c(C(=O)N[C@@H]5C(=O)N[C@H](C(C)C)C(=O)N6CCC[C@H]6C(=O)N(C)CC(=O)N(C)[C@@H](C(C)CC)C(=O)O[C@@H]5C)ccc(C)c4oc-3c(C)c(=O)c2N)C(=O)N[C@H](C(C)C)C(=O)N2CCC[C@H]2C(=O)N(C)CC(=O)N1C; InChIKey OWKMYPSDYWQMIY-OWHAZWHLSA-N; MetaCyc CPD-18446
monocyclic sesterterpenediol (cpd34806): formula C25H44O2, charge 0, mass 376.621; SMILES C/C(=C\CO)CC/C=C(\C)CC/C=C(\C)CC[C@H]1C(C)(C)CCC[C@]1(C)O; InChIKey QUPQWMJLAYCBOI-VHJBELJQSA-N; synonyms (1S,2S)-2-[(3E,7E,11E)-13-hydroxy-3,7,11-trimethyltrideca-3,7,11-trien-1-yl]-1,3,3-trimethylcyclohexan-1-ol; (1S,2S)-2-[(3E,7E,11E)-13-hydroxy-3,7,11-trimethyltrideca-3,7,11-trien-1-yl]-1,3,3-trimethylcyclohexanol; preluffariellolide A; MetaCyc CPD-16982; ChEBI 167177; reaction: H2O + all-E-geranylfarnesol => monocyclic sesterterpenediol (rxn48150)
2-{6[(2amino-2-carboxyethyl)-sulfanyl]1-hydroxycyclohex-2-en1yl}-acetate (cpd34807): formula C11H16NO6S, charge -1, mass 290.31; SMILES [NH3+][C@@H](CSC1CC(O)C=CC1(O)CC(=O)[O-])C(=O)[O-]; InChIKey SPXVLTDISXZSFM-UQDZGUCUSA-M; synonyms hawkinsin; MetaCyc CPD66-101
9-cis-beta-apo-12'-carotenal (cpd34808): formula C25H34O, charge 0, mass 350.543; SMILES CC1=C(/C=C/C(C)=C\C=C\C(C)=C\C=C\C=C(/C)C=O)C(C)(C)CCC1; InChIKey BQTOMHXDSCUCFR-OCYQXVCPSA-N; MetaCyc CPD-21223
(5Z,8Z,14Z)-(10R,11R,12S)-10-hydroxy-11,12-epoxyicosa-5,8,14-trienoate (cpd34809): formula C20H31O4, charge -1, mass 335.462; SMILES CCCCC/C=C\C[C@@H]1O[C@@H]1[C@H](O)/C=C\C/C=C\CCCC(=O)[O-]; InChIKey DWNBPRRXEVJMPO-PNMSFAEXSA-M; synonyms (5Z,8Z,14Z)-(11R,12S)-11,12-epoxy-10-hydroxyeicosa-5,8,14-trienoate; hepoxilin B3; MetaCyc CPD-16171
(E)-3-(2-hydroxyphenyl)-1-phenylprop-2-en-1-one (cpd34810): formula C15H12O2, charge 0, mass 224.259; SMILES O=C(/C=C/c1ccccc1O)c1ccccc1; InChIKey UDOOPSJCRMKSGL-ZHACJKMWSA-N; synonyms 2-hydroxychalcone; MetaCyc CPD-16998; reaction: Pyruvate + H+ + (E)-3-(2-hydroxyphenyl)-1-phenylprop-2-en-1-one => CO2 + 3-(2-hydroxyphenyl)-1-phenylpentane-1,4-dione (rxn42825)
1-butyl phosphate (cpd34811): formula C4H9O4P, charge -2, mass 152.086; SMILES CCCCOP(=O)([O-])[O-]; InChIKey BNMJSBUIDQYHIN-UHFFFAOYSA-L; synonyms butyl diacid phosphate; butyl dihydrogen phosphate; mono-n-butylphosphoric acid; monobutyl phosphate; n-butylphosphate; MetaCyc CPD-16878
melleolide L (cpd34812): formula C23H27ClO7, charge 0, mass 450.915; SMILES Cc1c(Cl)c(O)cc(O)c1C(=O)O[C@@H]1C[C@]2(C)[C@@H]3[C@H](C=C(C=O)[C@]12O)CC(C)(C)[C@@H]3O; InChIKey QXPGYRDUXBYJHG-NDVLAHOZSA-N; MetaCyc CPD-20177
S-(4-nitrobenzyl)-glutatione (cpd34813): formula C17H21N4O8S, charge -1, mass 441.435; SMILES [NH3+][C@@H](CCC(=O)N[C@@H](CSCc1ccc([N+](=O)[O-])cc1)C(=O)NCC(=O)[O-])C(=O)[O-]; InChIKey OAWORKDPTSAMBZ-STQMWFEESA-M; MetaCyc CPD-21162; reaction: H2O + S-(4-nitrobenzyl)-glutatione <=> L-Glutamate + S-(4-nitrobenzyl)-L-cysteinylglycine (rxn40832)
melleolide K (cpd34814): formula C23H27ClO6, charge 0, mass 434.916; SMILES Cc1c(Cl)c(O)cc(O)c1C(=O)O[C@@H]1C[C@]2(C)[C@H]3CC(C)(C)CC3C=C(C=O)[C@]12O; InChIKey UHFQTECWVLYLBG-TUVUYQQTSA-N; MetaCyc CPD-20175
Coalpha-[alpha-(2-methyladen-7-yl)]-Cobeta-cyanolcobamide (cpd34815): formula C60H85CoN17O14P-2, charge -2, mass 1358.341; SMILES CC1=C2[N]3->[Co-3]456([C]#N)<-[N]7=C(C(C)=C8[N]4[C@H]([C@H](CC(N)=O)[C@]8(C)CCC(=O)NC[C@H](C)OP(=O)([O-])O[C@H]4[C@@H](O)[C@H](O[C@@H]4CO)n4c[n+]5c5nc(C)nc(N)c54)[C@]4(C)[N+]6=C1[C@@H](CCC(N)=O)[C@]4(C)CC(N)=O)[C@@H](CCC(N)=O)C(C)(C)C7=CC=3[C@@H](CCC(N)=O)[C@]2(C)CC(N)=O; InChIKey VUOMUFKQUNOXDZ-ILVYBXTFSA-L; synonyms factor A; pseudovitamin B12d; MetaCyc CPD-20859
myxovirescin A (cpd34816): formula C35H61NO8, charge 0, mass 623.869; SMILES CCC[C@@H]1OC(=O)[C@@H](C)C[C@H](C)CCCCC(=O)CCC[C@@H](CC)/C=C/C=C(\COC)CC[C@@H](O)[C@@H](O)C[C@H](O)CNC1=O; InChIKey VQWNGCSUNKJFLW-CLEPEUEQSA-N; MetaCyc CPD-21473
keto-D-fructose 1-phosphate (cpd34822): formula C6H11O9P, charge -2, mass 258.121; SMILES O=C(COP(=O)([O-])[O-])[C@@H](O)[C@H](O)[C@H](O)CO; InChIKey ZKLLSNQJRLJIGT-UYFOZJQFSA-L; MetaCyc CPD-15970; reaction: H+ [inside] + D-Fructose [outside] + PTSH-PHOSPHORYLATED [inside] <=> Protein-Histidines [inside] + keto-D-fructose 1-phosphate [inside] (rxn42069)
beta-L-evernitrose (cpd34823): formula C8H15NO5, charge 0, mass 205.21; SMILES CO[C@H]1[C@H](C)O[C@H](O)C[C@]1(C)[N+](=O)[O-]; InChIKey GKZOPUJKVPZFRV-XAMCCFCMSA-N; MetaCyc CPD-16430
apo-13-zeta-carotenone (cpd34824): formula C18H28O, charge 0, mass 260.419; SMILES CC(=O)/C=C/C=C(\C)CC/C=C(\C)CCC=C(C)C; InChIKey HGFAGNRYCRACAH-WWESEOGYSA-N; MetaCyc CPD-21203
(-)-JA-ACC (cpd34827): formula C16H22NO4, charge -1, mass 292.354; SMILES CC/C=C\C[C@H]1C(=O)CC[C@@H]1CC(=O)NC1(C(=O)[O-])CC1; InChIKey TVRBFBSVUYCAKT-OPVGQWETSA-M; synonyms (-)-jasmonate-ACC; (-)-jasmonic acid ACC conjugate; (-)-jasmonoyl-1-aminocyclopropane-1 carboxylate; (-)-jasmonyl-1-aminocyclopropane-1 carboxylate; (-)-jasmonyl-1-aminocyclopropane-1 carboxylic acid; (-)-jasmonyl-1-aminocyclopropanecarboxylate; MetaCyc CPD-19728
ethenamine (cpd34830): formula C2H6N, charge 1, mass 44.076; SMILES CC=[NH2+]; InChIKey MPAYEWNVIPXRDP-UHFFFAOYSA-O; MetaCyc CPD-16815
(E)-3-penten-2-one (cpd34833): formula C5H8O, charge 0, mass 84.118; SMILES C/C=C/C(C)=O; InChIKey LABTWGUMFABVFG-ONEGZZNKSA-N; synonyms (3E)-pent-3-en-2-one; (3E)-penten-2-one; (E)-pent-3-en-2-one; trans-3-penten-2-one; MetaCyc CPD-16989; ChEBI 145276; reaction: NADPH + H+ + (E)-3-penten-2-one => NADP + 2-Pentanone (rxn53014)
5-(2-Hydroxyethyl)-3-(4-hydroxy-2-methylpyrimidin-5-ylmethyl)-4-methylthiazolium chloride (cpd34836): formula C12H16N3O2S, charge 1, mass 266.337; SMILES Cc1nc(=O)c(C[n+]2csc(CCO)c2C)c[nH]1; InChIKey SRDGSXVLAVRBLU-UHFFFAOYSA-O; synonyms hydroxythiamine; oxythiamine; MetaCyc CPD-15776; reaction: H2O + 5-(2-Hydroxyethyl)-3-(4-hydroxy-2-methylpyrimidin-5-ylmethyl)-4-methylthiazolium chloride <=> H+ + 4-Methyl-5--2-hydroxyethyl-thiazole + 5-(hydroxymethyl)-2-methyl-4(1H)-pyrimidinone (rxn46307)
2,4,6,8,10,12,14-heptamethyl-triacontanoyl-CoA (cpd34842): formula C58H104N7O17P3S, charge -4, mass 1296.478; SMILES CCCCCCCCCCCCCCCC[C@H](C)C[C@H](C)C[C@H](C)C[C@H](C)C[C@H](C)C[C@H](C)C[C@H](C)C(=O)SCCNC(=O)CCNC(=O)[C@H](O)C(C)(C)COP(=O)([O-])OP(=O)([O-])OC[C@H]1O[C@@H](n2cnc3c(N)ncnc32)[C@H](O)[C@@H]1OP(=O)([O-])[O-]; InChIKey VIPSJCWVUJJCJS-VJJNIQGZSA-J; synonyms C37-phthioceranyl-CoA; MetaCyc CPD-18596
pseudomonoyl-CoA C (cpd34844): formula C47H74N7O23P3S, charge -4, mass 1230.116; SMILES C/C(=C\C(=O)OCCCCCCCCC(=O)SCCNC(=O)CCNC(=O)[C@H](O)C(C)(C)COP(=O)([O-])OP(=O)([O-])OC[C@H]1O[C@@H](n2cnc3c(N)ncnc32)[C@H](O)[C@@H]1OP(=O)([O-])[O-])C[C@@H]1OC[C@H](C/C=C/[C@@H](C)[C@H](C)O)[C@@H](O)[C@H]1O; InChIKey RTZDOFHFRVAJGR-IYGJNVRZSA-J; MetaCyc CPD-18981; ChEBI 142977; reaction: ATP + CoA + pseudomonate C <=> PPi + AMP + pseudomonoyl-CoA C (rxn48265)
6-(L-threo-1,2-dihydroxypropyl)-pterin (cpd34845): formula C9H11N5O3, charge 0, mass 237.218; SMILES C[C@H](O)[C@@H](O)c1cnc2nc(N)[nH]c(=O)c2n1; InChIKey LHQIJBMDNUYRAM-BBIVZNJYSA-N; synonyms ciliapterin; MetaCyc CPD-15311
cis-4-hydroxy-D-proline betaine (cpd34847): formula C7H13NO3, charge 0, mass 159.185; SMILES C[N+]1(C)C[C@H](O)C[C@@H]1C(=O)[O-]; InChIKey MUNWAHDYFVYIKH-PHDIDXHHSA-N; synonyms (+)-turicine; (2R,4R)-4-hydroxy-1,1-dimethylpyrrolidinium-2-carboxylate; cis-hydroxyproline betaine; turicine; MetaCyc CPD-17184; ChEBI 85534; reaction: Betonicine <=> cis-4-hydroxy-D-proline betaine (rxn40575)
ambiguine P (cpd34849): formula C25H29NO, charge 0, mass 359.51; SMILES C=C[C@@]1(C)CC[C@@]2(O)C3=C1C=CC(C)(C)c1[nH]c4cccc(c4c13)C2(C)C; InChIKey YIXMOSKWKGHGSQ-LOSJGSFVSA-N; MetaCyc CPD-20790
3-hydroxy-beta-apo-12'-carotenal (cpd34851): formula C25H34O2, charge 0, mass 366.542; SMILES CC1=C(/C=C/C(C)=C/C=C/C(C)=C/C=C/C=C(\C)C=O)C(C)(C)CC(O)C1; InChIKey PAUIQDPAEDELMC-WRBQLKEJSA-N; MetaCyc CPD-21185
4-nitrophenyl-alpha-D-glucuronide (cpd34852): formula C12H12NO9, charge -1, mass 314.228; SMILES O=C([O-])[C@H]1O[C@H](Oc2ccc([N+](=O)[O-])cc2)[C@H](O)[C@@H](O)[C@@H]1O; InChIKey QSUILVWOWLUOEU-LIJGXYGRSA-M; synonyms p-nitrophenyl-alpha-D-glucuronide; MetaCyc CPD-15240; reaction: H2O + 4-nitrophenyl-alpha-D-glucuronide <=> Glucuronate + PNP (rxn41749)
alpha-L-sorbopyranose 1-phosphate (cpd34853): formula C6H11O9P, charge -2, mass 258.121; SMILES O=P([O-])([O-])OC[C@@]1(O)OC[C@H](O)[C@@H](O)[C@@H]1O; InChIKey HXRNACQBNUPKDX-BGPJRJDNSA-L; MetaCyc CPD-16160; reaction: H+ [inside] + alpha-L-Sorbopyranose [outside] + PTSH-PHOSPHORYLATED [inside] <=> Protein-Histidines [inside] + alpha-L-sorbopyranose 1-phosphate [inside] (rxn48323)
(3alphaS,21R)-strictosidinate (cpd34854): formula C26H32N2O9, charge 0, mass 516.547; SMILES C=C[C@H]1[C@@H](O[C@H]2O[C@@H](CO)[C@H](O)[C@@H](O)[C@@H]2O)OC=C(C(=O)[O-])[C@H]1C[C@@H]1[NH2+]CCc2c1[nH]c1ccccc21; InChIKey CMMIVMFGFIBAGC-GRRDEXPCSA-N; synonyms (3alphaS,21R)-strictosidinic acid; MetaCyc CPD-21272
2-fluoranylprop-2-enoic acid (cpd34857): formula C3H2FO2, charge -1, mass 89.046; SMILES C=C(F)C(=O)[O-]; InChIKey TYCFGHUTYSLISP-UHFFFAOYSA-M; synonyms 2-fluoro-2-propenoic acid; 2-fluoroacrylate; 2-fluoroacrylic acid; 2-fluoroprop-2-enoic acid; 2-fluoropropenoic acid; MetaCyc CPD-16021
2,7-dihydroxynaphthalene (cpd34858): formula C10H8O2, charge 0, mass 160.172; SMILES Oc1ccc2ccc(O)cc2c1; InChIKey DFQICHCWIIJABH-UHFFFAOYSA-N; synonyms 2,7-naphthalenediol; naphthalene-2,7-diol; naphthalenediol-2,7; MetaCyc CPD-16636
C85 dolichol phosphate (cpd34860): formula C85H139O4P, charge -2, mass 1256.004; SMILES CC(C)=CCC/C(C)=C/CC/C(C)=C/CC/C(C)=C\CC/C(C)=C\CC/C(C)=C\CC/C(C)=C\CC/C(C)=C\CC/C(C)=C\CC/C(C)=C\CC/C(C)=C\CC/C(C)=C\CC/C(C)=C\CC/C(C)=C\CC/C(C)=C\CC/C(C)=C\CCC(C)CCOP(=O)([O-])[O-]; InChIKey FTQRNMYPYFLADB-UJTSAFTQSA-L; synonyms dolichol-17 phosphate; MetaCyc CPD-17832
5-taurinomethyluridine (cpd34862): formula C12H19N3O9S, charge 0, mass 380.349; SMILES O=c1[nH]c(=O)n([C@@H]2O[C@H](CO)[C@@H](O)[C@H]2O)cc1C[NH2+]CCS(=O)(=O)[O-]; InChIKey VJKJOPUEUOTEBX-TURQNECASA-N; synonyms taum5U; MetaCyc CPD-19982
alpha-L-megosamine (cpd34864): formula C8H18NO3, charge 1, mass 176.235; SMILES C[C@@H]1O[C@H](O)C[C@@H]([NH+](C)C)[C@H]1O; InChIKey DGZXFJBRHFOJBC-YWIQKCBGSA-O; MetaCyc CPD-14692
cyclo-(L-seryl-L-tyrosyl) (cpd34865): formula C12H14N2O4, charge 0, mass 250.254; SMILES O=C1N[C@@H](Cc2ccc(O)cc2)C(=O)N[C@H]1CO; InChIKey CHYMARRIVIIBNV-UWVGGRQHSA-N; synonyms cyclo-(L-tyrosyl-L-seryl); MetaCyc CPD-16652
IPC-3 (C26) (cpd34866): formula C50H99NO13P, charge -1, mass 953.305; SMILES CCCCCCCCCCCCCCCCCCCCCCCC[C@H](O)C(=O)N[C@@H](COP(=O)([O-])O[C@@H]1[C@H](O)[C@H](O)[C@@H](O)[C@H](O)[C@H]1O)[C@H](O)[C@H](O)CCCCCCCCCCCCCC; InChIKey PMXMKGYRVPAIJJ-MMZNESQASA-M; synonyms IPC-C (C26); Ins-1-P-Cer(t18:0/2-OH-26:0); inositol phosphoceramide C (C26); inositol-P-ceramide C (18:0/26:0); inositol-P-ceramide C (C26); MetaCyc CPD-16381